A drug

Properties
  Formula: C3070H4764N806O927S23.(C2H4O)n

Efficacy
  Antineutropenic, Leukocyte growth factor, Granulocyte colony stimulating factor (G-CSF)

Targets
  CSF3R (GCSFR, CD114)

Pathways of the targets
  Cytokine-cytokine receptor interaction (hsa04060)
  PI3K-Akt signaling pathway (hsa04151)
  JAK-STAT signaling pathway (hsa04630)
  Hematopoietic cell lineage (hsa04640)

Class
  Immunological agent
  DG01753  Colony stimulating factor
  DG01781  Granulocyte colony stimulating factor (G-CSF)

The drug described above: Eflapegrastim (USAN/INN)
KEGG drug D11188
Also called: Eflapegrastim-xnst; Rolvedon (TN)

Classification
  Anatomical Therapeutic Chemical (ATC) classification > L ANTINEOPLASTIC AND IMMUNOMODULATING AGENTS > L03 IMMUNOSTIMULANTS > L03A IMMUNOSTIMULANTS > L03AA Colony stimulating factors > L03AA19 Eflapegrastim
  USP drug classification > Immunological Agents > Immunostimulants > Colony-stimulating Factors > Eflapegrastim
  Drug groups > Immunological agent > DG01753  Colony stimulating factor > DG01781  Granulocyte colony stimulating factor (G-CSF)
  Drug classes > Immunological agent > DG01753  Colony stimulating factor
  Target-based classification of drugs > Signaling molecules and receptors > Cytokine receptors > CSF and other factor receptors > CSF3R (GCSFR, CD114)
  New drug approvals in the USA [br08319.html] > New molecular entities and new therapeutic biological products
  New drug approvals in the USA, Europe and Japan [br08328.html] > Approval dates by FDA, EMA and PMDA

Comment
  recombinant granulocyte colony stimulating factor (G-CSF)
  Reducing neutropenia and the incidence of infecton in patients with cancer
  ATC code: L03AA19
  Product: D11188<US>

Cross-references
  CAS: 1384099-30-2
  PubChem: 384585167
